Sirolimus
Rattus, Comparative Toxicogenomics Database, MeSH D020123

Effects on cell and tissue processes:
- Sirolimus inhibits the reaction [Sorafenib results in increased negative regulation of autophagy], in Myocytes, Cardiac (PMID 36209947)
- Sirolimus inhibits the reaction [[Sorafenib results in increased positive regulation of mitochondrial calcium ion concentration] which results in increased abundance of Calcium], in Myocytes, Cardiac (PMID 36209947)
- Sirolimus inhibits the reaction [Sorafenib results in increased positive regulation of reactive oxygen species biosynthetic process], in Myocytes, Cardiac (PMID 36209947)
